Thiamine diphosphate biosynthesis in Streptococcus pneumoniae (strain Hungary19A-6)

Class: Cofactor biosynthesis

Member: Probable tRNA sulfurtransferase, gene thiI (SPH_0986), UniProt B1IB49, EC 2.8.1.4
  [ThiI sulfur-carrier protein]-S-sulfanyl-L-cysteine + a uridine in tRNA + 2 reduced [2Fe-2S]-[ferredoxin] + ATP + H(+) = [ThiI sulfur-carrier protein]-L-cysteine + a 4-thiouridine in tRNA + 2 oxidized [2Fe-2S]-[ferredoxin] + AMP + diphosphate [RHEA:24176]
  [ThiS sulfur-carrier protein]-C-terminal Gly-Gly-AMP + S-sulfanyl-L-cysteinyl-[cysteine desulfurase] + AH2 = [ThiS sulfur-carrier protein]-C-terminal-Gly-aminoethanethioate + L-cysteinyl-[cysteine desulfurase] + A + AMP + 2 H(+) [RHEA:43340]
  Location: Cytoplasm
  Function: Catalyzes the ATP-dependent transfer of a sulfur to tRNA to produce 4-thiouridine in position 8 of tRNAs, which functions as a near-UV photosensor. Also catalyzes the transfer of sulfur to the sulfur carrier protein ThiS, forming ThiS-thiocarboxylate. This is a step in the synthesis of thiazole, in the thiamine biosynthesis pathway. The sulfur is donated as persulfide by IscS.
  Evidence for the pathway: by sequence model

Sub-pathway: 4-methyl-5-(2-phosphoethyl)-thiazole from 5-(2-hydroxyethyl)-4-methylthiazole
Step 1 of 1: Hydroxyethylthiazole kinase 1, gene thiM1 (SPH_0804), UniProt B1IAN9, EC 2.7.1.50
  5-(2-hydroxyethyl)-4-methylthiazole + ATP = 4-methyl-5-(2-phosphooxyethyl)-thiazole + ADP + H(+) [RHEA:24212]
  Cofactors: Mg(2+)
  Evidence for the pathway: by sequence model
Step 1 of 1: Hydroxyethylthiazole kinase 2, gene thiM2 (SPH_0811), UniProt B1IAP6, EC 2.7.1.50
  5-(2-hydroxyethyl)-4-methylthiazole + ATP = 4-methyl-5-(2-phosphooxyethyl)-thiazole + ADP + H(+) [RHEA:24212]
  Cofactors: Mg(2+)
  Function: Catalyzes the phosphorylation of the hydroxyl group of 4-methyl-5-beta-hydroxyethylthiazole (THZ).
  Evidence for the pathway: by sequence model
